NECTINs (Nectins and nectin-like)
Signalling relations curated in SPIKE. Organism: Homo sapiens.
Nectins and Nectin-like molecules (Necl) are families of cellular adhesion molecules  involved in Ca2+-independent cellular adhesion.
Nectins are ubiquitously expressed and have adhesive roles in a wide range of tissues such as the adherens junction of epithelia or the chemical synapse of the neuronal tissue.

- Family with members: PVR, NECTIN2, NECTIN1, CADM3, CADM4, CADM2, NECTIN3, NECTIN4, CADM1